A biochemical reaction

[Equation]
4-Nitrophenyl-3-ketovalidamine <=> 4-Nitroaniline + 5-D-(5/6)-5-C-(Hydroxymethyl)-2,6-dihydroxycyclohex-2-en-1-one

[Compounds]
  4-Nitroaniline (C02126, C6H6N2O2)
  4-Nitrophenyl-3-ketovalidamine (C03995, C13H16N2O6)
  5-D-(5/6)-5-C-(Hydroxymethyl)-2,6-dihydroxycyclohex-2-en-1-one (C04815, C7H10O4)

[Substrate-product pairs]
  4-Nitroaniline / 4-Nitrophenyl-3-ketovalidamine (RC00440)
  4-Nitrophenyl-3-ketovalidamine / 5-D-(5/6)-5-C-(Hydroxymethyl)-2,6-dihydroxycyclohex-2-en-1-one (RC01138)

The reaction described above: 4-nitrophenyl-3-ketovalidamine 4-nitroaniline-lyase
KEGG reaction R04367

[Enzymes]
  3-ketovalidoxylamine C-N-lyase (EC 4.3.3.1)

[Cross-references]
  RHEA: 22771
